Coalpha-[alpha-(benzimidazolyl)]-Cobeta-adenosylcobamide 5'-phosphate (cpd34747) in ModelSEED biochemistry

formula C70H95CoN18O20P2, charge -2, mass 1629.507; SMILES CC1=C2[N]3[C@@H]4[C@H](CC(N)=O)[C@@]2(C)CCC(=O)NC[C@@H](C)OP(=O)([O-])O[C@H]2[C@@H](O)[C@H](O[C@@H]2COP(=O)([O-])[O-])n2c[n+](c5ccccc52)[Co-3]325([CH2][C@H]3O[C@@H](n6cnc7c(N)ncnc76)[C@H](O)[C@@H]3O)[N+]3=C1[C@@H](CCC(N)=O)C(C)(C)C3=CC1=[N+]2C(=C(C)C2=[N+]5[C@]4(C)[C@@](C)(CC(N)=O)[C@@H]2CCC(N)=O)[C@@](C)(CC(N)=O)[C@@H]1CCC(N)=O; InChIKey YMOSEEZREYQVCX-MFEWHAKXSA-J

Synonyms: benzimidazolyl cobamide 5'-phosphate

MetaCyc CPD-20833

Formed in:
- Adenosylcobinamide-GDP + N1-(5'-phospho-alpha-D-ribosyl)-benzimidazole <=> H+ + GMP + Coalpha-[alpha-(benzimidazolyl)]-Cobeta-adenosylcobamide 5'-phosphate (rxn47628)
Consumed in:
- H2O + Coalpha-[alpha-(benzimidazolyl)]-Cobeta-adenosylcobamide 5'-phosphate <=> Phosphate + Coalpha-[alpha-(benzimidazolyl)]-Cobeta-adenosylcobamide (rxn46279)